3-oxosteroid 1-dehydrogenase
EC 1.3.99.4
Class: Oxidoreductases > Acting on the CH-CH group of donors > With unknown physiological acceptors
Systematic name: 3-oxosteroid:acceptor Delta1-oxidoreductase
Also called: 3-oxosteroid Delta1-dehydrogenase; Delta1-dehydrogenase; 3-ketosteroid-1-en-dehydrogenase; 3-ketosteroid-Delta1-dehydrogenase; 1-ene-dehydrogenase; 3-oxosteroid:(2,6-dichlorphenolindophenol) Delta1-oxidoreductase; 4-en-3-oxosteroid:(acceptor)-1-en-oxido-reductase; Delta1-steroid reductase; 3-oxosteroid:(acceptor) Delta1-oxidoreductase

[Reaction]
* a 3-oxosteroid + acceptor = a 3-oxo-Delta1-steroid + reduced acceptor

[Reactions in KEGG]
* 3-Oxosteroid + Acceptor <=> 3-Oxo-Delta1-steroid + Reduced acceptor (R03748)
* Androstenedione + Acceptor <=> Androsta-1,4-diene-3,17-dione + Reduced acceptor (R09884)

[Substrates]
* 3-oxosteroid; acceptor

[Products]
* 3-oxo-Delta1-steroid; reduced acceptor

[Pathways]
* Steroid degradation (map00984)
* Metabolic pathways (map01100)
* Microbial metabolism in diverse environments (map01120)

[Orthologs]
* 3-oxosteroid 1-dehydrogenase (kstD, K05898)

[History]
* EC 1.3.99.4 created 1965

[References]
* LEVY HR and TALALAY P. Bacterial oxidation of steroids. II. Studies on the enzymatic mechanism of ring A dehydrogenation. J Biol Chem 234:2014-21 (1959) PMID:13673006
